Tetrahydrobiopterin biosynthesis in Salmo salar (Atlantic salmon)

Class: Cofactor biosynthesis

Sub-pathway: tetrahydrobiopterin from 7,8-dihydroneopterin triphosphate
Step 1 of 3: 6-pyruvoyl tetrahydrobiopterin synthase, gene pts, UniProt P80081, EC 4.2.3.12
  7,8-dihydroneopterin 3'-triphosphate = 6-pyruvoyl-5,6,7,8-tetrahydropterin + triphosphate + H(+) [RHEA:22048]
  Cofactors: Zn(2+)
